Regulon: ABI5 regulon
Species: Arabidopsis thaliana
Database: PlantRegMap
Regulator gene: AT2G36270, Basic-leucine zipper (bZIP) transcription factor family protein

Targets (4):
- GEA6 (AT2G40170), Stress induced protein: FunTFBS, literature, motif, motif_CE, motif_DGF (seedling)
- ATOEP16-2 (AT4G16160), Mitochondrial import inner membrane translocase subunit Tim17/Tim22/Tim23 family protein: FunTFBS, literature, motif, motif_CE, motif_DGF (seedling)
- SDH2-3 (AT5G65165), succinate dehydrogenase 2-3: FunTFBS, literature, motif, motif_CE, motif_DGF (seedling)
- ABI5 (AT2G36270), Basic-leucine zipper (bZIP) transcription factor family protein: FunTFBS, literature, motif, motif_DGF (seedling)
